Pathway: betaine biosynthesis via choline pathway
Organism: Pseudomonas savastanoi pv. phaseolicola (strain 1448A / Race 6) (Pseudomonas syringae pv. phaseolicola (strain 1448A / Race 6))

Class: Amine and polyamine biosynthesis

Regulator: HTH-type transcriptional regulator BetI, gene betI (PSPPH_4768), UniProt Q48CM5
  Function: Repressor involved in the biosynthesis of the osmoprotectant glycine betaine. It represses transcription of the choline transporter BetT and the genes of BetAB involved in the synthesis of glycine betaine (By similarity).

Sub-pathway: betaine aldehyde from choline (cytochrome c reductase route)
Step 1 of 1: Oxygen-dependent choline dehydrogenase, gene betA (PSPPH_4766), UniProt Q48CM7, EC 1.1.99.1, 1.2.1.8
  choline + A = betaine aldehyde + AH2 [RHEA:17433]
  betaine aldehyde + NAD(+) + H2O = glycine betaine + NADH + 2 H(+) [RHEA:15305]
  Cofactors: FAD
  Evidence for the pathway: by sequence model

Sub-pathway: betaine from betaine aldehyde
Step 1 of 1: Betaine aldehyde dehydrogenase, gene betB (PSPPH_4767), UniProt Q48CM6, EC 1.2.1.8
  betaine aldehyde + NAD(+) + H2O => glycine betaine + NADH + 2 H(+) [RHEA:15305]
  Cofactors: K(+)
  Evidence for the pathway: by sequence model
